Pathway figure: Developing Understanding of the Roles of CD1d-restricted T cell Subsets in Cancer: Reversing Tumor-induced Defects
Paper: Developing Understanding of the Roles of CD1d-restricted T cell Subsets in Cancer: Reversing Tumor-induced Defects. Mark A. Exley, et al. Clin Immunol. ;140(2):184-195. PMC3143311, Fig. 3

Caption: iNKT cell defects in cancer shown in red. iNKT defects can be corrected (green). NKT cells can contribute to anti-tumor responses through several mechanisms, but the dominant protective pathway described to date depends on mutual stimulation of iNKT cells interacting with CD1d+ APC, such as some myeloid dendritic cells in humans, most APC in rodents.
